Isochorismatase family protein YecD (yecD, b1867, UniProt P0ADI7)

Organism: Escherichia coli K-12 MG1655
EC: 3.-.-.-
General function: hydrolase activity

Gene Ontology
Function: hydrolase activity